One lipid class (a kind of Ganglioside), from SwissLipids.
SMILES: CC(=O)N[C@@H]1[C@@H](O)C[C@@](O[C@H](CO)[C@@H](O)[C@@H]2O[C@@](C[C@H](O)[C@H]2NC(C)=O)(O[C@@H]2[C@@H](O)[C@H](O[C@H]3[C@H](O)[C@@H](O)[C@H](OC[C@H](NC([*])=O)[C@H](O)[*])O[C@@H]3CO)O[C@H](CO)[C@@H]2O[C@@H]2O[C@H](CO)[C@H](O)[C@H](O[C@@H]3O[C@H](CO)[C@H](O)[C@H](O)[C@H]3O)[C@H]2NC(C)=O)C([O-])=O)(O[C@H]1[C@H](O)[C@H](O)CO)C([O-])=O

The entry described above is Ganglioside GD1b.